Pathway figure: Genome and transcriptome analysis of surfactin biosynthesis in Bacillus amyloliquefaciens MT45
Paper: Genome and transcriptome analysis of surfactin biosynthesis in Bacillus amyloliquefaciens MT45. Yan Zhi, et al. Sci Rep. 2017;7:40976. PMC5256033, F4

Caption: The metabolic network was reconstructed based on KEGG pathway analysis. Six modules were partitioned according to function. Transcripts of MT45 and DSM7T are shown near the pathway as a heat map, based on fold-changes in transcript levels relative to DSM7T after 12 h. Colour legend is shown at the top left of the map. Gene abbreviations are shown in .
